Pathway figure: Therapeutic targets at MAMs and their proposed mechanisms of neuroprotection
Paper: Mitochondria-Associated Membrane Dysfunction in Neurodegeneration and Its Effects on Lipid Metabolism, Calcium Signaling, and Cell Fate. Thi Thuy Truong, et al. Membranes (Basel). 2025 Sep;15(9). PMC12471380, F4

Caption: Potential therapeutic targets at MAMs and their proposed mechanisms of neuroprotection. Reproduced from Bustamante-Barrientos et al., [176] Journal of Translational Medicine, 2023 under the terms of the Creative Commons Attribution 4.0 International License (http://creativecommons.org/licenses/by/4.0/). Potential therapeutic targets at mitochondria-associated membranes (MAMs) and their proposed mechanisms of neuroprotection. This schematic illustrates the ER–MAM–mitochondria interface, highlighting three key proteins: MFN2 (mitofusin-2), PACS-2 (Phosphofurin Acidic Cluster Sorting Protein 2), and ATAD3A (ATPase Family AAA Domain-Containing Protein 3A). MFN2 promotes ER–mitochondria tethering, which supports calcium homeostasis and mitochondrial function. PACS-2 regulates autophagy, a critical process for cellular quality control. ATAD3A reduces oxidative stress and supports mitochondrial DNA integrity. All pathways converge on reducing oxidative stress and enhancing neuroprotective mechanisms, representing promising therapeutic strategies for neurodegenerative disorders. Schematic representation of the signaling pathway [176]
